Glycolysis in Shimwellia blattae (Escherichia blattae)

Class: Carbohydrate degradation

Sub-pathway: pyruvate from D-glyceraldehyde 3-phosphate
Step 1 of 5: Glyceraldehyde-3-phosphate dehydrogenase, gene gap, UniProt P0DJO7, EC 1.2.1.12
  D-glyceraldehyde 3-phosphate + phosphate + NAD(+) = (2R)-3-phospho-glyceroyl phosphate + NADH + H(+) [RHEA:10300]
  Location: Cytoplasm
  Function: Catalyzes the oxidative phosphorylation of glyceraldehyde 3-phosphate (G3P) to 1,3-bisphosphoglycerate (BPG) using the cofactor NAD. The first reaction step involves the formation of a hemiacetal intermediate between G3P and a cysteine residue, and this hemiacetal intermediate is then oxidized to a thioester, with concomitant reduction of NAD to NADH. The reduced NADH is then exchanged with the second NAD, and the thioester is attacked by a nucleophilic inorganic phosphate to produce BPG.
  Evidence for the pathway: curator inference
